microRNA: hsa-miR-24-1-5p
Species: Homo sapiens
Database: DIANA-TarBase

Experimentally supported targets (27):
- RBL1 (RB transcriptional corepressor like 1)
- BCLAF1 (BCL2 associated transcription factor 1)
- HIPK3 (homeodomain interacting protein kinase 3)
- RNF13 (ring finger protein 13)
- ELK4 (ETS transcription factor ELK4)
- PCBP1 (poly(rC) binding protein 1)
- HIVEP1 (HIVEP zinc finger 1)
- PIK3CD (phosphatidylinositol-4,5-bisphosphate 3-kinase catalytic subunit delta)
- TOR3A (torsin family 3 member A)
- IRGQ (immunity related GTPase Q)
- TNFAIP3 (TNF alpha induced protein 3)
- LCOR (ligand dependent nuclear receptor corepressor)
- SFPQ (splicing factor proline and glutamine rich)
- FBXO32 (F-box protein 32)
- UHMK1 (U2AF homology motif kinase 1)
- SYDE2 (synapse defective Rho GTPase homolog 2)
- SUGT1 (SGT1 assembly cochaperone of MIS12 kinetochore complex)
- ZNF770 (zinc finger protein 770)
- CTTNBP2NL (CTTNBP2 N-terminal like)
- TECR (trans-2,3-enoyl-CoA reductase)
- H2AX (H2A.X variant histone)
- RP11-171N4.2
- NECTIN1 (nectin cell adhesion molecule 1)
- IL6ST (interleukin 6 cytokine family signal transducer)
- ZBTB38 (zinc finger and BTB domain containing 38)
- NUAK1 (NUAK family kinase 1)
- DST (dystonin)
